AMP biosynthesis via de novo pathway in Streptococcus agalactiae serotype Ia (strain ATCC 27591 / A909 / CDC SS700)

Class: Purine metabolism

Sub-pathway: AMP from IMP
Step 1 of 2: Adenylosuccinate synthetase, gene purA (SAK_1838), UniProt Q3JZ68, EC 6.3.4.4
  IMP + L-aspartate + GTP = N(6)-(1,2-dicarboxyethyl)-AMP + GDP + phosphate + 2 H(+) [RHEA:15753]
  Cofactors: Mg(2+)
  Location: Cytoplasm
  Evidence for the pathway: by sequence model
